L-arginine biosynthesis in Staphylococcus aureus (strain N315)

Class: Amino-acid biosynthesis

Regulator: Arginine repressor, gene argR (SA1351), UniProt P63580
  Location: Cytoplasm
  Function: Regulates arginine biosynthesis genes.

Sub-pathway: L-ornithine and N-acetyl-L-glutamate from L-glutamate and N(2)-acetyl-L-ornithine (cyclic)
Step 1 of 1: Arginine biosynthesis bifunctional protein ArgJ, gene argJ (SA0177), UniProt P63576, EC 2.3.1.35, 2.3.1.1
  N(2)-acetyl-L-ornithine + L-glutamate = N-acetyl-L-glutamate + L-ornithine [RHEA:15349]
  L-glutamate + acetyl-CoA = N-acetyl-L-glutamate + CoA + H(+) [RHEA:24292]
  Location: Cytoplasm
  Evidence for the pathway: by sequence model

Sub-pathway: N(2)-acetyl-L-ornithine from L-glutamate
Step 1 of 4: Arginine biosynthesis bifunctional protein ArgJ, gene argJ (SA0177), UniProt P63576, EC 2.3.1.35, 2.3.1.1
  N(2)-acetyl-L-ornithine + L-glutamate = N-acetyl-L-glutamate + L-ornithine [RHEA:15349]
  L-glutamate + acetyl-CoA = N-acetyl-L-glutamate + CoA + H(+) [RHEA:24292]
  Location: Cytoplasm
  Evidence for the pathway: by sequence model
Step 2 of 4: Acetylglutamate kinase, gene argB (SA0176), UniProt P63560, EC 2.7.2.8
  N-acetyl-L-glutamate + ATP = N-acetyl-L-glutamyl 5-phosphate + ADP [RHEA:14629]
  Location: Cytoplasm
  Evidence for the pathway: by sequence model
Step 3 of 4: N-acetyl-gamma-glutamyl-phosphate reductase, gene argC (SA0178), UniProt P63565, EC 1.2.1.38
  N-acetyl-L-glutamate 5-semialdehyde + phosphate + NADP(+) = N-acetyl-L-glutamyl 5-phosphate + NADPH + H(+) [RHEA:21588]
  Location: Cytoplasm
  Function: Catalyzes the NADPH-dependent reduction of N-acetyl-5-glutamyl phosphate to yield N-acetyl-L-glutamate 5-semialdehyde.
  Evidence for the pathway: by sequence model

Sub-pathway: carbamoyl phosphate from bicarbonate
Step 1 of 1: Carbamoyl phosphate synthase small chain, gene carA (SA1045), UniProt P99147, EC 6.3.5.5
  hydrogencarbonate + L-glutamine + 2 ATP + H2O = carbamoyl phosphate + L-glutamate + 2 ADP + phosphate + 2 H(+) [RHEA:18633]
  L-glutamine + H2O = L-glutamate + NH4(+) [RHEA:15889]
  Evidence for the pathway: by sequence model
Step 1 of 1: Carbamoyl phosphate synthase large chain, gene carB (SA1046), UniProt P63740, EC 6.3.4.16, 6.3.5.5
  hydrogencarbonate + L-glutamine + 2 ATP + H2O = carbamoyl phosphate + L-glutamate + 2 ADP + phosphate + 2 H(+) [RHEA:18633]
  hydrogencarbonate + NH4(+) + 2 ATP = carbamoyl phosphate + 2 ADP + phosphate + 2 H(+) [RHEA:18029]
  Cofactors: Mg(2+), Mn(2+)
  Function: Large subunit of the glutamine-dependent carbamoyl phosphate synthetase (CPSase). CPSase catalyzes the formation of carbamoyl phosphate from the ammonia moiety of glutamine, carbonate, and phosphate donated by ATP, constituting the first step of 2 biosynthetic pathways, one leading to arginine and/or urea and the other to pyrimidine nucleotides. The large subunit (synthetase) binds the substrates ammonia (free or transferred from glutamine from the small subunit), hydrogencarbonate and ATP and carries out an ATP-coupled ligase reaction, activating hydrogencarbonate by forming carboxy phosphate which reacts with ammonia to form carbamoyl phosphate.
  Evidence for the pathway: by sequence model

Sub-pathway: L-arginine from L-ornithine and carbamoyl phosphate
Step 1 of 3: Ornithine carbamoyltransferase, gene argF (SA1012), UniProt P99073, EC 2.1.3.3
  carbamoyl phosphate + L-ornithine = L-citrulline + phosphate + H(+) [RHEA:19513]
  Location: Cytoplasm
  Function: Reversibly catalyzes the transfer of the carbamoyl group from carbamoyl phosphate (CP) to the N(epsilon) atom of ornithine (ORN) to produce L-citrulline.
Step 2 of 3: Argininosuccinate synthase, gene argG (SA0822), UniProt P63645, EC 6.3.4.5
  L-citrulline + L-aspartate + ATP = 2-(N(omega)-L-arginino)succinate + AMP + diphosphate + H(+) [RHEA:10932]
  Location: Cytoplasm
  Evidence for the pathway: by sequence model
Step 3 of 3: Argininosuccinate lyase, gene argH (SA0821), UniProt P63583, EC 4.3.2.1
  2-(N(omega)-L-arginino)succinate = fumarate + L-arginine [RHEA:24020]
  Location: Cytoplasm
  Evidence for the pathway: by sequence model
